MNXR165015: glucoside 3-dehydrogenase (cytochrome c)

Reaction: 2 an oxidized c-type cytochrome + a D-galactoside = 2 a reduced c-type cytochrome + a 3-dehydro-D-guloside
Not balanced or not checked.
EC numbers: 1.1.2.11 (glucoside 3-dehydrogenase (cytochrome c))

The same reaction in each source database:
- MetaCyc RXN-20686: a D-galactoside + 2 an oxidized c-type cytochrome => a 3-dehydro-D-galactoside + 2 a reduced c-type cytochrome + 2 H+
